MNXR101217: LPS2 18 2 20 4

Reaction: (5Z,8Z,11Z,14Z)-eicosatetraenoate + Mag hs 18 2 = Dag hs 18 2 20 4 + H2O
Not balanced or not checked.
Compounds:
- (5Z,8Z,11Z,14Z)-eicosatetraenoate (MNXM1107770; chebi:32395), C20H31O2, charge -1, SMILES CCCCC/C=C\C/C=C\C/C=C\C/C=C\CCCC(=O)[O-]
- Mag hs 18 2 (MNXM147504; biggM:mag_hs_18_2)
- Dag hs 18 2 20 4 (MNXM146140; biggM:dag_hs_18_2_20_4)
- H2O (WATER; mnx:WATER), H2O, charge 0, SMILES [H]O[H]

The same reaction in each source database:
- BiGG LPS2_18_2_20_4 (LPS2 18 2 20 4): H+ + Arachidonic acid + Mag hs 18 2[c] = H2O H2O + Dag hs 18 2 20 4[c]
